MNXR118782: reaction in the MetaNetX namespace

Reaction: D-glucose (MNXM1364061) + (20S)-protopanaxatriol (MNXM145876) = (20S)-ginsenoside Rh1 (MNXM727606) + H2O (WATER)
Mass and charge balanced.

The same reaction in each source database:
- MetaCyc RXN-14586: ginsenoside Rh1 + H2O = protopanaxatriol + D-glucopyranose
- ModelSEED rxn46183: H2O + ginsenoside Rh1 = D-Glucose + Protopanaxatriol
